L-methionine biosynthesis via de novo pathway in Salmonella arizonae (strain ATCC BAA-731 / CDC346-86 / RSK2980)

Class: Amino-acid biosynthesis

Sub-pathway: L-methionine from L-homocysteine (MetE route)
Step 1 of 1: 5-methyltetrahydropteroyltriglutamate--homocysteine methyltransferase, gene metE (SARI_03692), UniProt A9MIY8, EC 2.1.1.14
  5-methyltetrahydropteroyltri-L-glutamate + L-homocysteine = tetrahydropteroyltri-L-glutamate + L-methionine [RHEA:21196]
  Cofactors: Zn(2+)
  Evidence for the pathway: by sequence model

Sub-pathway: O-succinyl-L-homoserine from L-homoserine
Step 1 of 1: Homoserine O-succinyltransferase, gene metAS (SARI_03474), UniProt A9MHC0, EC 2.3.1.46
  L-homoserine + succinyl-CoA = O-succinyl-L-homoserine + CoA [RHEA:22008]
  Location: Cytoplasm
  Evidence for the pathway: by sequence model
